Organism: Homo sapiens

Ligands in cell-cell communication lists:
HLA-C (HLA class I histocompatibility antigen, C alpha chain): listed by LRdb, OmniPath ligrecextra, Ramilowski 2015, iTALK; putative

Receptor: SLC9C2
Protein name: Sodium/hydrogen exchanger 11